A lipid-related gene of Danio rerio (LIPID MAPS Proteome Database).

GO function: heme binding (IEA)
Domains: Cytochrome b5-like heme/steroid binding domain

The entry described above is pgrmc2, progesterone receptor membrane component 2 (Danio rerio).